Bacterial invasion of epithelial cells
Signed signalling graph, receptors to effectors. Organism: Homo sapiens.

SRC activates (+) CTTN; PTK2
PTK2 activates (+) BCAR1
BCAR1 activates (+) PXN
CTTN (any of CTTN, HCLS1) activates (+) DNM1
DNM1 (any of DNM1, DNM2, DNM3) activates (+) Endocytosis
CDH1 activates (+) CTNNB1
CTNNB1 activates (+) CTNNA1; ARHGAP10
ARHGAP10 activates (+) ACTB
CTNNA1 (any of CTNNA1, CTNNA2, CTNNA3) activates (+) Cell adhesion
CBLC (any of CBLC, CBL, CBLB) inhibits (-) MET
MET activates (+) GAB1
GAB1 activates (+) CRK; PIK3R5
PIK3R5 (any of PIK3R5, PIK3CA, PIK3CB, PIK3CD, PIK3CG, PIK3R1, PIK3R2, PIK3R3) activates (+) CDC42
CDC42 activates (+) WAS
WAS (any of WAS, WASL) activates (+) ARPC5
CRK (any of CRK, CRKL) activates (+) DOCK1
DOCK1 activates (+) RAC1
RAC1 activates (+) WASF2
WASF2 (any of WASF2, WASF1) activates (+) ARPC5
ARPC5 (any of ARPC5, ARPC4, ARPC3, ARPC1B, ARPC2, ARPC1A, ARPC5L) activates (+) ACTB
FN1 activates (+) ITGA5
ITGA5 (any of ITGA5, ITGB1) activates (+) ILK
ILK activates (+) PXN
PXN activates (+) ACTB
ARHGEF26 activates (+) RHOG
RHOG activates (+) ELMO2
ELMO2 (any of ELMO2, ELMO3, ELMO1) activates (+) DOCK1
VCL activates (+) ACTB
RHOA activates (+) ACTB

Genes (57): ACTB, ACTG1, ARHGAP10, ARHGEF26, ARPC1A, ARPC1B, ARPC2, ARPC3, ARPC4, ARPC5, ARPC5L, BCAR1, CBL, CBLB, CBLC, CDC42, CDH1, CRK, CRKL, CTNNA1, CTNNA2, CTNNA3, CTNNB1, CTTN, DNM1, DNM2, DNM3, DOCK1, ELMO1, ELMO2, ELMO3, FN1, GAB1, HCLS1, ILK, ITGA5, ITGB1, MET, PIK3CA, PIK3CB, PIK3CD, PIK3CG, PIK3R1, PIK3R2, PIK3R3, PIK3R5, PTK2, PXN, RAC1, RHOA, RHOG, SRC, VCL, WAS, WASF1, WASF2, WASL